# Hras-Rgs14 complex

Organism: Rattus norvegicus
Source: CORUM
Cell line: PC12 cells
Purification: coimmunoprecipitation; pull down; fluorescence technologies
Reference: PMID 19319189

Small interfering RNA-mediated knockdown of RGS14 inhibited both nerve growth factor- and basic fibroblast growth factor-mediated neuronal differentiation of PC12 cells, a process which is known to be dependent on Ras-ERK signaling. Full-length rat RGS14 interacts with activated H-Ras. Cellular co-IP between full-length RGS14 and Rap1A, Rap1B, Rap2A, or Rap2B was not observed.

Subunits (2):
- Hras (HRas proto-oncogene, GTPase): GTPase HRas
- Rgs14 (regulator of G-protein signaling 14): Regulator of G-protein signaling 14

Functions: neurogenesis
